Iron Carbonyl Compounds
Mus musculus, Comparative Toxicogenomics Database, MeSH D054354

Iron Carbonyl Compounds results in increased expression of protein:
- Bmp6, Hamp, Smad4 (PMID 24746831)

Iron Carbonyl Compounds results in increased expression of mRNA:
- Bmp6, Hamp (PMID 24746831)

Interactions in context:
- Ethanol inhibits the reaction [Iron Carbonyl Compounds results in increased expression of BMP6 mRNA] (PMID 24746831)
- Ethanol inhibits the reaction [Iron Carbonyl Compounds results in increased expression of BMP6 protein] (PMID 24746831)
- Quercetin inhibits the reaction [Iron Carbonyl Compounds results in increased expression of BMP6 mRNA] (PMID 24746831)
- Quercetin inhibits the reaction [Iron Carbonyl Compounds results in increased expression of BMP6 protein] (PMID 24746831)
- Quercetin promotes the reaction [Ethanol inhibits the reaction [Iron Carbonyl Compounds results in increased expression of BMP6 mRNA]] (PMID 24746831)
- Ethanol inhibits the reaction [Iron Carbonyl Compounds results in increased expression of HAMP mRNA] (PMID 24746831)
- Ethanol inhibits the reaction [Iron Carbonyl Compounds results in increased expression of HAMP protein] (PMID 24746831)
- Quercetin inhibits the reaction [Iron Carbonyl Compounds results in increased expression of HAMP mRNA] (PMID 24746831)
- Quercetin inhibits the reaction [Iron Carbonyl Compounds results in increased expression of HAMP protein] (PMID 24746831)
- Ethanol inhibits the reaction [Iron Carbonyl Compounds results in increased expression of SMAD4 protein] (PMID 24746831)
- Quercetin inhibits the reaction [Iron Carbonyl Compounds results in increased expression of SMAD4 protein] (PMID 24746831)

Effects on cell and tissue processes:
- [Ethanol co-treated with Iron Carbonyl Compounds] results in increased cholesterol biosynthetic process, in Liver (PMID 24746831)
- Iron Carbonyl Compounds results in increased cholesterol biosynthetic process, in Liver (PMID 24746831)
- Quercetin inhibits the reaction [[Ethanol co-treated with Iron Carbonyl Compounds] results in increased cholesterol biosynthetic process], in Liver (PMID 24746831)
- Quercetin inhibits the reaction [Iron Carbonyl Compounds results in increased cholesterol biosynthetic process], in Liver (PMID 24746831)
- Iron Carbonyl Compounds results in increased iron ion import across cell outer membrane, in Liver (PMID 24746831)
- Quercetin inhibits the reaction [Iron Carbonyl Compounds results in increased iron ion import across cell outer membrane], in Liver (PMID 24746831)
- [Ethanol co-treated with Iron Carbonyl Compounds] results in increased triglyceride biosynthetic process, in Liver (PMID 24746831)
- Iron Carbonyl Compounds results in increased triglyceride biosynthetic process, in Liver (PMID 24746831)
- Quercetin inhibits the reaction [[Ethanol co-treated with Iron Carbonyl Compounds] results in increased triglyceride biosynthetic process], in Liver (PMID 24746831)
- Quercetin inhibits the reaction [Iron Carbonyl Compounds results in increased triglyceride biosynthetic process], in Liver (PMID 24746831)
